Lactosylceramide alpha-2,3-sialyltransferase (gene ST3GAL5, UniProt Q9UNP4, HMDBP00772, locus 2p11.2); also called CMP-NeuAc:lactosylceramide alpha-2,3-sialyltransferase, Ganglioside GM3 synthase, ST3Gal V, ST3GalV, Sialyltransferase 9

Organism: Homo sapiens
Type: enzyme
EC: 2.4.3.9
Location: Golgi apparatus membrane; Single-pass type II membrane protein (Potential)
General function: Involved in sialyltransferase activity
Specific function: Catalyzes the formation of ganglioside GM3 (alpha-N-acetylneuraminyl-2,3-beta-D-galactosyl-1, 4-beta-D-glucosylceramide).
Domains: Glyco_transf_29 (PF00777)

Reactions
Cytidine 5'-monophosphate-N-acetylneuraminic acid + beta-D-galactosyl-(1->4)-beta-D-glucosyl-(1<->1)-ceramide = Cytidine monophosphate + alpha-N-acetylneuraminyl-(2->3)-beta-D-galactosyl-(1->4)-beta-D-glucosyl-(1<->1)-ceramide (experimental data)
CMP-N-acetylneuraminate + Lactosylceramide = CMP+GM3 (experimental data; R05937)

Associated metabolites
N-Glycoloylganglioside GM2; N-Glycoloylganglioside GM1; Ganglioside GM1 (18:1/12:0); Ganglioside GM1 (18:1/9Z-18:1); Ganglioside GM1 (18:1/16:0); Ganglioside GM1 (18:1/18:0); Ganglioside GM1 (18:1/20:0); Ganglioside GM1 (18:1/22:0); Ganglioside GM1 (d18:1/24:1(15Z)); Ganglioside GM1 (d18:1/26:1(17Z))); Ganglioside GM1 (d18:1/26:0); Ganglioside GM1 (d18:1/24:0); Ganglioside GM1 (d18:1/25:0); Ganglioside GM2 (d18:1/12:0); Ganglioside GM2 (d18:1/9Z-18:1); Ganglioside GM2 (d18:1/16:0); Ganglioside GM2 (d18:1/18:0); Ganglioside GM2 (d18:1/20:0); Ganglioside GM2 (d18:1/22:0); Ganglioside GM2 (d18:1/24:1(15Z)); Ganglioside GM2 (d18:1/26:1(17Z)); Ganglioside GM2 (d18:1/26:0); Ganglioside GM2 (d18:1/24:0); Ganglioside GM2 (d18:1/25:0); LacCer(d18:1/12:0); LacCer(d18:1/24:1(15Z)); LacCer(d18:1/26:1(17Z)); LacCer(d18:1/26:0); LacCer(d18:1/25:0); Ganglioside GM3 (d18:1/26:0); Ganglioside GM3 (d18:1/12:0); Ganglioside GM3 (d18:1/22:0); Ganglioside GM3 (d18:1/16:0); Ganglioside GM3 (d18:1/25:0); Ganglioside GM3 (d18:1/9Z-18:1); Ganglioside GM3 (d18:1/24:0); Ganglioside GM3 (d18:1/18:0); Ganglioside GM3 (d18:1/20:0); Cytidine monophosphate; Cytidine 5'-monophosphate-N-acetylneuraminic acid; Ganglioside GM3 (d18:1/24:1(15Z)); Ganglioside GM3 (d18:1/26:1(17Z))); Ganglioside GA2 (d18:1/12:0); Ganglioside GA2 (d18:1/9Z-18:1); Ganglioside GA2 (d18:1/16:0); Ganglioside GA2 (d18:1/18:0); Ganglioside GA2 (d18:1/20:0); Ganglioside GA2 (d18:1/22:0); Ganglioside GA2 (d18:1/24:1(15Z)); Ganglioside GA2 (d18:1/26:1(17Z)); Ganglioside GA2 (d18:1/26:0); Ganglioside GA2 (d18:1/24:0); Ganglioside GA2 (d18:1/25:0); Ganglioside GA1 (d18:1/12:0); Ganglioside GA1 (d18:1/9Z-18:1); Ganglioside GA1 (d18:1/16:0); Ganglioside GA1 (d18:1/18:0); Ganglioside GA1 (d18:1/20:0); Ganglioside GA1 (d18:1/22:0); Ganglioside GA1 (d18:1/24:1(15Z)); Ganglioside GA1 (d18:1/26:1(17Z)); Ganglioside GA1 (d18:1/26:0); Ganglioside GA1 (d18:1/24:0); Ganglioside GA1 (d18:1/25:0); LacCer(d18:1/16:0); Ganglioside GM1 (d18:0/12:0) (PMID 12486725); Ganglioside GM1 (d18:0/14:0) (PMID 12486725); Ganglioside GM1 (d18:0/16:0) (PMID 12486725); Ganglioside GM1 (d18:0/18:0) (PMID 12486725); Ganglioside GM1 (d18:0/18:1(11Z)) (PMID 12486725); Ganglioside GM1 (d18:0/18:1(9Z)) (PMID 12486725); Ganglioside GM1 (d18:0/20:0) (PMID 12486725); Ganglioside GM1 (d18:0/22:0) (PMID 12486725); Ganglioside GM1 (d18:0/22:1(13Z)) (PMID 12486725); Ganglioside GM1 (d18:0/23:0) (PMID 12486725); Ganglioside GM1 (d18:0/24:0) (PMID 12486725); Ganglioside GM1 (d18:0/24:1(15Z)) (PMID 12486725); Ganglioside GM1 (d18:0/25:0) (PMID 12486725); Ganglioside GM1 (d18:0/26:0) (PMID 12486725); Ganglioside GM1 (d18:0/26:1(17Z)) (PMID 12486725); Ganglioside GM1 (d18:1/14:0) (PMID 12486725); Ganglioside GM1 (d18:1/18:1(11Z)) (PMID 12486725); Ganglioside GM1 (d18:1/22:1(13Z)) (PMID 12486725); Ganglioside GM1 (d18:1/23:0) (PMID 12486725); Ganglioside GM2 (d18:0/12:0) (PMID 12486725); Ganglioside GM2 (d18:0/14:0) (PMID 12486725); Ganglioside GM2 (d18:0/16:0) (PMID 12486725); Ganglioside GM2 (d18:0/18:0) (PMID 12486725); Ganglioside GM2 (d18:0/18:1(11Z)) (PMID 12486725); Ganglioside GM2 (d18:0/18:1(9Z)) (PMID 12486725); Ganglioside GM2 (d18:0/20:0) (PMID 12486725); Ganglioside GM2 (d18:0/22:0) (PMID 12486725); Ganglioside GM2 (d18:0/22:1(13Z)) (PMID 12486725); Ganglioside GM2 (d18:0/23:0) (PMID 12486725); Ganglioside GM2 (d18:0/24:0) (PMID 12486725); Ganglioside GM2 (d18:0/24:1(15Z)) (PMID 12486725); Ganglioside GM2 (d18:0/25:0) (PMID 12486725); Ganglioside GM2 (d18:0/26:0) (PMID 12486725); Ganglioside GM2 (d18:0/26:1(17Z)) (PMID 12486725); Ganglioside GM2 (d18:1/14:0) (PMID 12486725); Ganglioside GM2 (d18:1/18:1(11Z)) (PMID 12486725); Ganglioside GM2 (d18:1/22:1(13Z)) (PMID 12486725); Ganglioside GM2 (d18:1/23:0) (PMID 12486725); LacCer(d18:1/18:0); LacCer(d18:1/22:0); LacCer(d18:1/24:0); Ganglioside GM2; Ganglioside GM3

Pathways
Glycosphingolipid biosynthesis - ganglio series (map00604)

Gene Ontology
Biological process: carbohydrate metabolic process; ganglioside biosynthetic process; protein glycosylation
Cellular component: Golgi membrane; integral to Golgi membrane; integral to plasma membrane
Component: cell part; membrane part; intrinsic to membrane; intrinsic to organelle membrane; intrinsic to golgi membrane; integral to golgi membrane
Function: catalytic activity; sialyltransferase activity; transferase activity, transferring glycosyl groups; transferase activity
Molecular function: lactosylceramide alpha-2,3-sialyltransferase activity; neolactotetraosylceramide alpha-2,3-sialyltransferase activity
Process: protein amino acid glycosylation; protein modification process; macromolecule modification; macromolecule metabolic process; metabolic process

References
PMID 14702039, PMID 15815621, PMID 15489334, PMID 12975309, PMID 9822625, PMID 16934889, PMID 15502825